cardenolide glucosides biosynthesis

7 reactions in ModelSEED biochemistry, ordered through shared intermediates.

1. RXN-9821.c (rxn25860): Cerberigenin + UDP-GLUCOSE <=> UDP + H+ + 3-O-beta-D-glucoside digitoxigenin. dG'0 -2.1 +/- 0.5 kcal/mol (eQuilibrator)
2. RXN-9821.c.metaexp.CPD-12575 (rxn37431): UDP-glucose + Cerberigenin <=> UDP + H+ + 3-O-beta-D-glucoside digitoxigenin. dG'0 -1.4 +/- 0.6 kcal/mol (eQuilibrator)
3. RXN-9822.c (rxn25862): Cerberigenin + UDP-fucose <=> UDP + H+ + digiproside. dG'0 -2.1 +/- 0.5 kcal/mol (eQuilibrator)
4. RXN-9823.c (rxn25863): digiproside + UDP-GLUCOSE <=> UDP + H+ + glucodigifucoside. dG'0 -2.1 +/- 0.5 kcal/mol (eQuilibrator)
5. RXN-9823.c.metaexp.CPD-12575 (rxn37432): UDP-glucose + digiproside <=> UDP + H+ + glucodigifucoside. dG'0 -1.4 +/- 0.6 kcal/mol (eQuilibrator)
6. RXN-9824.c (rxn25865): Cerberigenin + UDP-fucose <=> UDP + H+ + digitoxigenin 3-O-beta-D-quinovoside. dG'0 -2.1 +/- 0.5 kcal/mol (eQuilibrator)
7. RXN-9826.c (rxn25867): H2O + digiproside <=> Cerberigenin + D-Fucoses. dG'0 -1.0 +/- 0.5 kcal/mol (eQuilibrator)

Classes: Sterol Biosynthesis; Fatty Acid and Lipid Biosynthesis